Category: Left Ventricle Remodeling
Organism: Homo sapiens
Source: DisGeNet, disease

Members (5):
1. ADRA1A, NOS1, SMAD2, SMAD3, TGFB1